Efcab2 (MGI:MGI:1915476)
GO-CAM causal activity model. Organism: Mus musculus.

Annotated activities:
- Drc8 has calcium ion binding [direct assay: PMID 30933994]
- Drc8 has no recorded biological process [no data found: GO_REF:0000015]
Other statements:
- Drc8 (located in sperm principal piece) [direct assay: PMID 30933994]